Pathway figure: Proteosomal degradation pathway
Paper: An integrated analysis of genes and pathways exhibiting metabolic differences between estrogen receptor positive breast cancer cells. Soma Mandal, et al. BMC Cancer. 2007;7:181-181. PMC2148057, F8
Candidate Homo sapiens genes, from OCR of the figure and alias matching: PSME3, NEDD4, PSME4, HLA-A, HLA-G, HLA-J

Caption: The proteosomal degradation pathway. The pathway in (a) MCF-7 and (b) in ZR75-1 cells. MCF-7 cells had a higher gene usage and selected genes which encode for the ATPase subunit proteins in the 19S regulator (PSMC1, PSMC5, PSMC6), versus no change in ZR75-1 cells. PSMA7 (alpha subunit, 20S catalytic core) was the only common gene with an identical fold change. The histone family member protein encoding gene, H2FZ was up-regulated in ZR75-1 cells.
